Biotin biosynthesis

Organism: multiple species (generic pathway)
Source: PANTHER Pathway P02731

Biotin is an essential enzyme cofactor involved in a number of carboxylation reactions in gluconeogenesis, fatty acid synthesis and amino acid catabolism.
Website=www.biocyc.org/Ecoli
Reference: Voet and Voet (textbook) Biochemistry

Steps (the source gives no order; links and order are inferred where one step's product is used by another):

(1) State transition
alanine + 6-carboxyhexanoyl-CoA => CoA + 8-amino-7-oxononanoate + CO2
Catalysed by: 8-Amino-7-oxononanoate synthase
Where:
  8-Amino-7-oxononanoate synthase: family of Aquifex aeolicus VF5 bioF; Arabidopsis thaliana BIOF; Bacillus subtilis subsp. subtilis str. 168 bioF, kbl; Bacteroides thetaiotaomicron VPI-5482 spt, BT_1443; Chlamydia trachomatis D/UW-3/CX bioF; Deinococcus radiodurans R1 = ATCC 13939 = DSM 20539 DR_2346; Escherichia coli K-12 bioF; Gloeobacter violaceus PCC 7421 bioF; Leptospira interrogans serovar Lai str. 56601 bioF; Rhodopirellula baltica SH 1 RB3176; Streptomyces coelicolor A3(2) bioF, redN
Followed by: step 2

(2) State transition
8-amino-7-oxononanoate + SAM => SAM-thio-oxobutanoate + 7,8-diaminononanoate
Catalysed by: Adenosylmethionine-8-amino-7-oxononanoate aminotransferase
Where:
  Adenosylmethionine-8-amino-7-oxononanoate aminotransferase: family of Aquifex aeolicus VF5 bioA; Bacillus subtilis subsp. subtilis str. 168 yhxA, bioK; Escherichia coli K-12 bioA; Fusobacterium nucleatum subsp. nucleatum ATCC 25586 bioA; Methanocaldococcus jannaschii DSM 2661 bioA; Mycobacterium tuberculosis H37Rv bioA; Pseudomonas aeruginosa PAO1 bioA; Saccharomyces cerevisiae S288C BIO3; Streptomyces coelicolor A3(2) bioA
Followed by: step 3

(3) State transition
7,8-diaminononanoate + CO2 + ATP => PO4 + ADP + dethiobiotin
Catalysed by: Dethiobiotin synthase
Where:
  Dethiobiotin synthase: family of Aquifex aeolicus VF5 bioD; Bacillus subtilis subsp. subtilis str. 168 bioD; Bacteroides thetaiotaomicron VPI-5482 bioD; Gloeobacter violaceus PCC 7421 bioD; Leptospira interrogans serovar Lai str. 56601 bioD; Rhodopirellula baltica SH 1 bioD; Saccharomyces cerevisiae S288C BIO4; Streptomyces coelicolor A3(2) bioD
Followed by: step 4

(4) State transition
Sulfer donor + dethiobiotin => biotin
Catalysed by: Biotin synthase
Where:
  Biotin synthase: family of Aquifex aeolicus VF5 bioB; Arabidopsis thaliana BIO2; Bacillus subtilis subsp. subtilis str. 168 bioB; Bacteroides thetaiotaomicron VPI-5482 BT_1835; Escherichia coli K-12 bioB; Fusobacterium nucleatum subsp. nucleatum ATCC 25586 bioB; Gloeobacter violaceus PCC 7421 bioB; Leptospira interrogans serovar Lai str. 56601 bioB; Methanosarcina acetivorans C2A pylB; Neurospora crassa OR74A bio-1; Rhodopirellula baltica SH 1 bioB; Saccharomyces cerevisiae S288C BIO2; Schizosaccharomyces pombe 972h- bio2; Streptomyces coelicolor A3(2) bioB; Thermotoga maritima MSB8 TM_1269